 (BioModels MODEL2408040003): *Gamma-Hexachlorocyclohexane Degradation
Organism: an unnamed organism
2 reactions and 2 genes.

1. 4-Nitrocatechol oxidoreductase, EC 1.14.-.-
   3 H + O2 + 4_Nitrocatechol => H2O + Benzene 1 2 4 triol + Nitrite  (cytosol)
   Genes: LdBPK_270090

2. 4-Nitrophenyl phosphate phosphohydrolase, EC 3.5.5.1
   H2O + 4 Nitrophenyl phosphate => Phosphate + 2 H + 4_Nitrophenol  (cytosol)
   Genes: LdBPK_312410